Curated lipid reactions of one Homo sapiens enzyme (SwissLipids):

- 1 16alpha-hydroxyestrone + 1 UDP-alpha-D-glucuronate => 1 UDP + 1 H+ + 1 16alpha-hydroxyestrone 3-O-(beta-D-glucuronate) [RHEA:52449]
- 1 17beta-estradiol + 1 UDP-alpha-D-glucuronate => 1 H+ + 1 UDP + 1 17beta-estradiol 3-O-(beta-D-glucuronate) [RHEA:52461]
- 1 UDP-alpha-D-glucuronate + 1 estriol => 1 UDP + 1 16alpha,17beta-estriol 3-O-(beta-D-glucuronate) + 1 H+ [RHEA:52469]
- 1 estrone + 1 UDP-alpha-D-glucuronate => 1 estrone 3-O-(beta-D-glucuronate) + 1 UDP + 1 H+ [RHEA:52477]
- 1 UDP-alpha-D-glucuronate + 1 17alpha-estradiol => 1 H+ + 1 17alpha-estradiol 3-O-(beta-D-glucuronate) + 1 UDP [RHEA:52869]
- 1 16beta-hydroxy-17beta-estradiol + 1 UDP-alpha-D-glucuronate => 1 H+ + 1 UDP + 1 16beta,17beta-estriol 3-O-(beta-D-glucuronate) [RHEA:52877]
- 1 16alpha,17alpha-estriol + 1 UDP-alpha-D-glucuronate => 1 16alpha,17alpha-estriol 3-O-(beta-D-glucuronate) + 1 UDP + 1 H+ [RHEA:52925]
- 1 UDP-alpha-D-glucuronate + 1 17beta-estradiol => 1 UDP + 1 17beta-estradiol 17-O-(beta-D-glucuronate) + 1 H+ [RHEA:52465]

Together, these records describe UGT1A10 (UDP-glucuronosyltransferase 1A10, Q9HAW8), Homo sapiens.